Threonine degradation

Functional roles, each with the reactions it catalyses.

2-amino-3-ketobutyrate coenzyme A ligase (EC 2.3.1.29)
  rxn00274: Acetyl-CoA + Glycine <=> CoA + L-2-Amino-acetoacetate
L-threonine 3-dehydrogenase (EC 1.1.1.103)
  rxn01068: NAD + L-Threonine <=> NADH + H+ + L-2-Amino-acetoacetate
Ornithine cyclodeaminase (EC 4.3.1.12)
  rxn00471: Ornithine => NH3 + L-Proline
5-aminolevulinate synthase (EC 2.3.1.37)
  rxn00599: Glycine + H+ + Succinyl-CoA <=> CoA + CO2 + 5-Aminolevulinate
Monoamine oxidase (1.4.3.4)
  rxn01715: H2O + O2 + Tyramine => NH3 + H2O2 + 4-Hydroxyphenylacetaldehyde
  rxn01833: H2O + O2 + Aminoacetone => NH3 + H2O2 + 2-Oxopropanal
Amiloride-sensitive amine oxidase [copper-containing] precursor (EC 1.4.3.21)
  rxn01833: H2O + O2 + Aminoacetone => NH3 + H2O2 + 2-Oxopropanal
Low-specificity L-threonine aldolase (EC 4.1.2.5)
  rxn00541: L-Threonine <=> Glycine + Acetaldehyde
Threonine dehydratase (EC 4.3.1.19)
  rxn00737: L-Threonine => NH3 + 2-Oxobutyrate
Threonine dehydratase, catabolic (EC 4.3.1.19)
  rxn00737: L-Threonine => NH3 + 2-Oxobutyrate
L-threonine transporter, anaerobically inducible
  rxn05300: H+ [outside] + L-Threonine [outside] <=> H+ [inside] + L-Threonine [inside]

Class: Amino Acids and Derivatives > Lysine, threonine, methionine, and cysteine